A biosynthetic gene cluster
Organism: Hypoxylon pulicicidum (NCBI taxon 1243767)
Biosynthetic class: terpene
Locus: MG182145.1, positions 41000-72000
Annotation: completeness unknown, quality questionable, entry retired (Duplicate of BGC0001706).

Genes, in cluster order
- nodW (AUM60065.1; 532 aa, - strand): cytochrome P450 oxygenase. predicted role: biosynthetic, additional
- nodR (AUM60066.1; 511 aa, + strand): cytochrome P450 oxygenase. predicted role: biosynthetic, additional
- nodX (AUM60050.1; 593 aa, - strand): cytochrome P450 oxygenase. predicted role: biosynthetic, additional
- nodM (AUM60051.1; 463 aa, + strand): FAD-dependent oxygenase. predicted role: other
- nodB (AUM60064.1; 243 aa, - strand): indole diterpene cyclase
- nodO (AUM60052.1; 448 aa, + strand): FAD-dependent oxygenase. predicted role: biosynthetic, additional
- nodJ (AUM60053.1; 514 aa, - strand): cytochrome P450 oxygenase. predicted role: biosynthetic, additional; domains p450
- nodC (AUM60067.1; 326 aa, + strand): geranylgeranyl transferase. predicted role: biosynthetic; domains fung_ggpps2
- nodY1 (AUM60054.1; 431 aa, - strand): FAD-dependent oxygenase. predicted role: other
- nodD2 (AUM60055.1; 434 aa, + strand): prenyl transferase. predicted role: biosynthetic; domains dmat
- nodD1 (AUM60056.1; 431 aa, + strand): indole diterpene biosynthesis protein. predicted role: biosynthetic; domains dmat
- nodY2 (AUM60057.1; 461 aa, + strand): FAD-dependent oxygenase. predicted role: other
- nodZ (AUM60058.1; 507 aa, + strand): cytochrome P450 oxygenase. predicted role: biosynthetic, additional; domains p450

References: PMID 29283570

This cluster makes nodulisporic acid F (MIBiG BGC0001936).

Compounds
- nodulisporic acid F: C28H37NO3, 435.2773 Da; SMILES C/C(=C\CC[C@]1([C@@H]2CC[C@H]3CC4=C([C@@]3([C@]2(CC[C@@H]1O)C)C)NC5=CC=CC=C45)C)/C(=O)O; database ids pubchem:11281984

See also: BGC0001706